HHV1-US11 inhibition of autophagy via CASP8 cleavage (Human-Herpesvirus)
Organism: Homo sapiens, Human alphaherpesvirus 1 strain 17
Type: Gene Ontology causal activity model

Activities:
1. endopeptidase activity, enabled by US11 [PMID 35853963]
   occurs in: host cell cytoplasm [PMID 20633584]
   part of: symbiont-mediated suppression of host autophagy [PMID 35853963]
   directly positively regulates (+) step 2 (CASP8 cysteine-type endopeptidase activity) [PMID 35853963]
2. cysteine-type endopeptidase activity, enabled by CASP8 [PMID 16920334]
   input: ATG3 [PMID 35853963]
   occurs in: cytoplasm [PMID 17167422]
   part of: extrinsic apoptotic signaling pathway [PMID 21785459]
   directly negatively regulates (-) step 3 (ATG3 Atg12 transferase activity) [PMID 16920334]
3. Atg12 transferase activity, enabled by ATG3 [GO_REF:0000024]
   occurs in: cytoplasm [PMID 11825910]
   part of: autophagosome assembly [GO_REF:0000024]

Gene products: ATG3, CASP8, US11